Reactions and enzymes of one metabolic pathway
- aminobutyraldehyde dehydrogenase (EC 1.2.1.19) [Homo sapiens ALDH1A1, ALDH9A1, ALDH2; Mus musculus Aldh1a1, Aldh9a1, Aldh2; Escherichia coli K-12 patD, puuC; Arabidopsis thaliana ALDH10A8, ALDH10A9]; glycolaldehyde dehydrogenase (EC 1.2.1.21) [Escherichia coli K-12 aldA]; lactaldehyde dehydrogenase (EC 1.2.1.22) [Escherichia coli K-12 aldA]; succinate-semialdehyde dehydrogenase (NAD+) (EC 1.2.1.24) [Homo sapiens ALDH2, ALDH5A1; Mus musculus Aldh2, Aldh5a1; Escherichia coli K-12 puuC; Arabidopsis thaliana ALDH5F1]; aldehyde dehydrogenase (NAD+) (EC 1.2.1.3) [Homo sapiens ALDH1A1, ALDH1B1, ALDH3A2, ALDH3B2, ALDH7A1, ALDH9A1, ALDH2; Mus musculus Aldh1a1, Aldh1a7, Aldh1b1, Aldh3a2, Aldh3b2, Aldh3b3, Aldh7a1, Aldh9a1, Aldh2; Saccharomyces cerevisiae S288C ALD2, ALD3, HFD1; Arabidopsis thaliana ALDH22A1, ALDH2B4, ALDH2B7, ALDH2C4, ALDH3F1, ALDH3H1, ALDH3I1, ALDH7B4; Bacillus subtilis subsp. subtilis str. 168 ywdH, aldX, dhaS, aldY]; aminomuconate-semialdehyde dehydrogenase (EC 1.2.1.32) [Homo sapiens ALDH8A1; Mus musculus Aldh8a1]; aldehyde dehydrogenase (NADP+) (EC 1.2.1.4) [Saccharomyces cerevisiae S288C ALD5, ALD6; Escherichia coli K-12 aldB]; formaldehyde dehydrogenase (EC 1.2.1.46) [Homo sapiens ALDH9A1, ALDH2; Mus musculus Aldh9a1, Aldh2; Bacillus subtilis subsp. subtilis str. 168 yycR]; aldehyde dehydrogenase [NAD(P)+] (EC 1.2.1.5) [Homo sapiens ALDH3A1, ALDH3B1; Mus musculus Aldh3a1, Aldh3b1; Saccharomyces cerevisiae S288C ALD4]; salicylaldehyde dehydrogenase (EC 1.2.1.65); L-glutamate gamma-semialdehyde dehydrogenase (EC 1.2.1.88) [Homo sapiens ALDH4A1; Mus musculus Aldh4a1; Saccharomyces cerevisiae S288C PUT2; Escherichia coli K-12 putA; Arabidopsis thaliana ALDH12A1; Bacillus subtilis subsp. subtilis str. 168 putC, rocA]: formaldehyde + NAD+ + H2O = formate + NADH + H+
   note: natural substrates
   ids: KEGG R00604; MetaCyc FORMALDEHYDE-DEHYDROGENASE-RXN; SABIO-RK 996; BRENDA BR29406
Gene names in square brackets are Swiss-Prot proteins with that EC number.

Pathway: formaldehyde oxidation IV (thiol-independent) (MetaCyc pathway; reactions matched in BKMS-react)